Organism: Homo sapiens
Category: Metabolite Pathway / Drug Action

Summary:
Diphenhydramine is an H1-antihistamine. H1-antihistamines interfere with the agonist action of histamine at the H1 receptor and are administered to attenuate inflammatory process in order to treat conditions such as allergic rhinitis, allergic conjunctivitis, and urticaria. H1-antihistamines act on H1 receptors in T-cells to inhibit the immune response, in blood vessels to constrict dilated blood vessels, and in smooth muscles of lungs and intestines to relax those muscles. Allergies causes blood vessel dilation which causes swelling (edema) and fluid leakage. Diphenhydramine inhibits the H1 histamine receptor on blood vessel endothelial cells. This normally activates the Gq signalling cascade which activates phospholipase C which catalyzes the production of Inositol 1,4,5-trisphosphate (IP3) and Diacylglycerol (DAG). Because of the inhibition, IP3 doesn't activate the release of calcium from the sarcoplasmic reticulum, and DAG doesn't activate the release of calcium into the cytosol of the endothelial cell. This causes a low concentration of calcium in the cytosol, and it, therefore, cannot bind to calmodulin. Calcium bound calmodulin is required for the activation of the calmodulin-binding domain of nitric oxide synthase. The inhibition of nitric oxide synthesis prevents the activation of myosin light chain phosphatase. This causes an accumulation of myosin light chain-phosphate which causes the muscle to contract and the blood vessel to constrict, decreasing the swelling and fluid leakage from the blood vessels caused by allergens.

Proteins:
Protein kinase C alpha type (PRKCA, P17252); Histamine H1 receptor (HRH1, P35367); Nitric oxide synthase, endothelial (NOS3, P29474); Voltage-dependent P/Q-type calcium channel subunit alpha-1A (CACNA1A, O00555); Voltage-dependent L-type calcium channel subunit beta-1 (CACNB1, Q02641); Voltage-dependent calcium channel subunit alpha-2/delta-2 (CACNA2D2, Q9NY47); Inositol 1,4,5-trisphosphate receptor type 1 (ITPR1, Q14643); Myosin light chain 3 (MYL3, P08590); Calmodulin-1 (CALM1, P0DP23); Myosin light chain kinase, smooth muscle (MYLK, Q15746); Phospholipase; Calmodulin

Genes in the diagram:
GNAQ, PLCB1, PPP1CB

Compounds and other labels in the diagram:
Activation; Calcium; Citrulline; diacylglycerol; Diphenhydramine; FAD; Flavin Mononucleotide; Histamine; Hydrogen Ion; Inhibition; Inositol 1,4,5-trisphosphate; L-Arginine; Magnesium; Manganese; NADP; NADPH; Nitric oxide; Oxygen; Phosphatidylinositol 4,5-bisphosphate; Protein; Tetrahydrobiopterin; Water

References:
PMID 22035879, PMID 7913608, PMID 2174351, PMID 26499181, PMID 11752352, PMID 2890562, PMID 6701456, PMID 6387510, PMID 1678430, PMID 4074605, PMID 6449094, PMID 6385987, PMID 7925473, PMID 12508121, PMID 3417683, PMID 3357795, PMID 2789520, PMID 11118617

Pathway: Diphenhydramine H1-Antihistamine Blood Vessel Constriction Action Pathway (SMP0174994)